AP3S2 (Homo sapiens): relations recorded in Comparative Toxicogenomics Database
Gene-to-gene relations here were derived automatically, often by joining two papers through a shared chemical. They need not mean that one gene acts on the other.

AP3S2 has its expression controlled by INS [PMID 28628672]; NOG [PMID 27188386]; PPARA [PMID 19710929]; TP53 [PMID 19946333].
AP3S2 is affected by 3-isobutyl-1-methyl-7H-xanthine [PMID 28628672]; N(alpha)-methyl-L-tryptophan [PMID 31054353]; Vitamin E [PMID 19244175]; aristolochic acid A [PMID 33212167]; benzo[a]pyrene [PMID 27901495]; bisphenol F [PMID 28628672]; copper(II) sulfate [PMID 19549813]; dexamethasone [PMID 28628672]; dorsomorphin [PMID 27188386]; indometacin [PMID 28628672]; isotretinoin [PMID 20436886]; phenylmercury acetate [PMID 26272509, 27188386]; pirinixic acid [PMID 19710929]; tunicamycin [PMID 22378314]; valproic acid [PMID 23179753, 26272509, 27188386, 29154799].